DAXX (death domain associated protein)
Homo sapiens, TRRUST v2

Content: regulatory links found by sentence-based text mining and checked by hand

Repressed targets (1):
- AIRE (autoimmune regulator): PMID 20185822
